Curated model of A. baumannii AB0057 (BioModels MODEL2406250011): Histidine metabolism
Organism: Acinetobacter baumannii AB0057
19 reactions and 29 genes.

- ATP + 5-Phospho-alpha-D-ribose 1-diphosphate => Diphosphate + 1-(5-Phosphoribosyl)-ATP in the cytoplasm. ATP phosphoribosyltransferase (EC 2.4.2.17), encoded by 480119.5.peg.1280 or 480119.5.peg.3546 or 480119.5.peg.715. Rhea 18473, 18474; KEGG R01071; MetaNetX MNXR96132.
- H2O + 1-(5-Phosphoribosyl)-ATP => H+ + Diphosphate + 1-(5-Phosphoribosyl)-AMP in the cytoplasm. Phosphoribosyl-ATP pyrophosphatase (EC 3.6.1.31), encoded by g.1744.peg.3519 and g.1744.peg.3519. Rhea 22828, 22829; KEGG R04035; MetaNetX MNXR103155.
- H2O + 1-(5-Phosphoribosyl)-AMP => 1-(5-Phosphoribosyl)-5-[(5-phosphoribosylamino)methylideneamino]imidazole-4-carboxamide in the cytoplasm. Phosphoribosyl-AMP cyclohydrolase (EC 3.5.4.19), encoded by (g.1744.peg.3519 and g.1744.peg.3519) or g.1744.peg.42. Rhea 20049, 20050; KEGG R04037; MetaNetX MNXR103154.
- 1-(5-Phosphoribosyl)-5-[(5-phosphoribosylamino)methylideneamino]imidazole-4-carboxamide <=> 5-[(5-phospho-1-deoxyribulos-1-ylamino)methylideneamino]-1-(5-phosphoribosyl)imidazole-4-carboxamide in the cytoplasm. 1-(5-phosphoribosyl)-5-[(5-phosphoribosylamino)methylideneamino)imidazole-4-carboxamide isomerase (EC 5.3.1.16), encoded by g.1744.peg.2226. Rhea 15469, 15470; KEGG R04640; MetaNetX MNXR103169.
- L-glutamine + 5-[(5-phospho-1-deoxyribulos-1-ylamino)methylideneamino]-1-(5-phosphoribosyl)imidazole-4-carboxamide => 5-Amino-1-(5-Phospho-D-ribosyl)imidazole-4-carboxamide + D-erythro-1-(Imidazol-4-yl)glycerol 3-phosphate + L-glutamate(1-) + H+ in the cytoplasm. Imidazole-glycerol-3-phosphate synthase (EC 2.4.2.-, 4.1.3.-), encoded by 480119.5.peg.3542. Rhea 24793, 24794; KEGG R04558; MetaNetX MNXR100811.
- D-erythro-1-(Imidazol-4-yl)glycerol 3-phosphate => H2O + 3-(Imidazol-4-yl)-2-oxopropyl phosphate in the cytoplasm. Imidazoleglycerol-phosphate dehydratase (EC 4.2.1.19), encoded by 480119.5.peg.3541. Rhea 11040, 11041; KEGG R03457; MetaNetX MNXR100813.
- 2-Oxoglutarate + L-Histidinol phosphate <=> L-glutamate(1-) + 3-(Imidazol-4-yl)-2-oxopropyl phosphate in the cytoplasm. Histidinol phosphate transaminase (EC 2.6.1.9), encoded by 480119.5.peg.719. Rhea 23744, 23745; KEGG R03243; MetaNetX MNXR95852.
- H2O + L-Histidinol phosphate => L-Histidinol + phosphate in the cytoplasm. Histidinol-phosphatase (EC 3.1.3.15), no gene assigned. Rhea 14465, 14466; KEGG R03013; MetaNetX MNXR100642.
- H2O + L-Histidinol + 2 NAD+ => 3 H+ + L-histidine + 2 NADH in the cytoplasm. Histidinol dehydrogenase (EC 1.1.1.23), encoded by 480119.5.peg.422 or 480119.5.peg.716 or 480119.5.peg.717 or 480119.5.peg.718. Rhea 20641, 20642; KEGG R01158; MetaNetX MNXR100587.
- L-histidine => Ammonium + Urocanate in the cytoplasm. Histidase r (EC 4.3.1.3), encoded by g.1744.peg.3598. Rhea 21232, 21233; KEGG R01168; MetaNetX MNXR100639.
- H2O + Urocanate => 4-Imidazolone-5-propanoate in the cytoplasm. Urocanase (EC 4.2.1.49), encoded by g.1744.peg.3761. Rhea 13101, 13102; KEGG R02914; MetaNetX MNXR105150.
- 4-Imidazolone-5-propanoate + H2O => N-Formimidoyl-L-glutamate + H+ in the cytoplasm. Imidazolonepropionase (EC 3.5.2.7, 3.5.2.-), encoded by g.1744.peg.3035. Rhea 23660, 23661; KEGG R02288; MetaNetX MNXR100896.
- N-Formimidoyl-L-glutamate + H2O + H+ => Formamide + L-glutamate(1-) in the cytoplasm. Formimidoylglutamase (EC 3.5.3.8), encoded by g.1744.peg.3362 or g.1744.peg.1005. Rhea 22492, 22493; KEGG R02285; MetaNetX MNXR99593.
- N-Formimidoyl-L-glutamate + H+ + 5,6,7,8-Tetrahydrofolate => 5-Formiminotetrahydrofolate + L-glutamate(1-) in the cytoplasm. Formimidoyltransferase cyclodeaminase (EC 2.1.2.5, 4.3.1.4), no gene assigned. Rhea 15097, 15098; KEGG R02287; MetaNetX MNXR100281.
- H+ + L-histidine => CO2 + histamium in the cytoplasm. Histidine decarboxylase (EC 4.1.1.22, 4.1.1.28), encoded by g.1744.peg.1627 or g.1744.peg.3361. Rhea 20840, 20841; KEGG R01167; MetaNetX MNXR100581.
- L-Histidinol + NAD+ <=> H+ + L-Histidinal + NADH in the cytoplasm. L-histidinol:NAD+ oxidoreductase, encoded by g.1744.peg.3702 or g.1744.peg.3530 or g.1744.peg.3187 or g.1744.peg.3187 or g.1744.peg.3530 or g.1744.peg.3702.
- H2O + L-Histidinal + NAD+ => 2 H+ + L-histidine + NADH in the cytoplasm. L-histidinal:NAD+ oxidoreductase, encoded by g.1744.peg.3530 or g.1744.peg.3187 or g.1744.peg.3702 or g.1744.peg.3530 or g.1744.peg.3187 or g.1744.peg.3702.
- H2O + imidazole-4-acetaldehyde + NAD+ => 2 H+ + imidazol-4-ylacetate + NADH in the cytoplasm. Imidazole acetaldeyde dehydrogenase (EC 1.2.1.3), encoded by g.1744.peg.1649 or g.1744.peg.1403 or g.1744.peg.706 or g.1744.peg.16 or g.1744.peg.1796. Rhea 31059, 31060; KEGG R04065; MetaNetX MNXR95745.
- H2O + Indole-3-acetamide => indole-3-acetate + Ammonium in the cytoplasm. iad[c] amidohydrolase (EC 3.5.1.4), encoded by g.1744.peg.1282.